CoCl2 (cpd26291) in ModelSEED biochemistry

Synonyms: Cobalt chloride; cobalt chloride; cobalt dichloride; cobalt muriate; cobaltous chloride; cobaltous chloride anhydrous; dichlorocobalt

MetaCyc CPD0-1695

Formed in:
- CoCl2 [inside] <=> CoCl2 [outside] (rxn39231)